Regulog: CcpN - Bacillales
Species: Bacillales
Database: RegPrecise 3
Biological process: Gluconeogenesis
Regulator family: CcpN
Regulator type: Transcription factor
Regulation mode: repressor
Genomes: Bacillus clausii KSM-K16 (2 genes); Oceanobacillus iheyensis HTE831 (2 genes); Bacillus subtilis subsp. subtilis str. 168 (2 genes); Bacillus cereus ATCC 14579 (2 genes); Geobacillus kaustophilus HTA426 (2 genes); Bacillus halodurans C-125 (2 genes); Bacillus licheniformis DSM 13 (2 genes); Bacillus pumilus SAFR-032 (2 genes); Bacillus amyloliquefaciens FZB42 (2 genes); Anoxybacillus flavithermus WK1 (2 genes)
Most common sites: TATTTATGTTATACTATTTCA, AAAATGTGTTATACTAAAGCC, AATTTGTGTTATACTAATTAT, GTTATGAGTATATCATAATTA, TTAATGTGTTATACTAATAAT, TTAATGTGTTATACTAATTTT

Regulated gene orthologs, most conserved first:
- gapB (NADPH-dependent glyceraldehyde-3-phosphate dehydrogenase (EC 1.2.1.13)): 10 of 10 genomes (ABC2705, OB2160, BSU29020, BC4583, GK2726, BH3149, BLi03052, BPUM_2547, RBAM_026060, Aflv_0514)
- pckA (Phosphoenolpyruvate carboxykinase [ATP] (EC 4.1.1.49)): 10 of 10 genomes (ABC2879, OB2315, BSU30560, BC4762, GK2850, BH3302, BLi03197, BPUM_2687, RBAM_027580, Aflv_0413)
